# CueR regulon

Organism: Burkholderia xenovorans LB400
Source: RegPrecise 3
Regulator type: Transcription factor
Regulation mode: activator (repressor)
Size: 3 genes in 3 operons
Method: comparative genomics reconstruction; positions are relative to the first gene's start codon

Regulated operons:
Operon copZ
  Site: ACCTTGCCATCATGGGAAGGT at -90 (score 6.2)
  copZ (Bxe_A3162): Copper chaperone
Operon cueR
  Site: ACCTTCCCATGATGGCAAGGT at -8 (score 6.2)
  cueR (Bxe_A3161): Copper-responsive transcriptional regulator, MerR family
Operon copZ
  Site: ACCTTACCGCCGTGGGAAGGT at -58 (score 5.8)
  copZ (Bxe_B2298): Copper chaperone

Biological process: Copper resistance
Effector: Copper ion, (Cu+)
Regulator family: MerR
Regulator locus tag: Bxe_A3161
Regulog: CueR - Burkholderia
